Organism: Homo sapiens
Source: PhosphoSitePlus regulatory sites

Modified sites with a known effect (2):
- K9564 ubiquitylation: ERSERDEkEFEELVS | function: protein degradation | PMID 26676607
- Y32341 phosphorylation: LFTAPEYyAPEVHQH | domain Pkinase | function: enzymatic activity, induced | PMID 9804419

Protein: TTN (titin)
Protein type: EC 2.7.11.1; KINASE; Kinase, protein; Protein kinase, CAMK; Protein kinase, Ser/Thr (non-receptor)
UniProt: Q8WZ42
